Relations of Homo sapiens ERICH3 in Comparative Toxicogenomics Database, through Pathway Commons

ERICH3 is affected by (-)-demecolcine [PMID 23649840]; 17beta-estradiol [PMID 36828454]; 2,2',4,4'-Tetrabromodiphenyl ether [PMID 31675489]; 2,4-dibromophenyl 2,4,6-tribromophenyl ether [PMID 31675489]; 3,3',5,5'-tetrabromobisphenol A [PMID 31675489]; S-(1,2-dichlorovinyl)-L-cysteine [PMID 35811015]; Vincristine [PMID 23649840]; all-trans-retinoic acid [PMID 23724009]; benzo[a]pyrene [PMID 27901495]; bisphenol A [PMID 31601247, 31675489, 36828454]; carbamazepine [PMID 25979313]; decabromodiphenyl ether [PMID 31675489]; ethyl methanesulfonate [PMID 23649840]; formaldehyde [PMID 23649840]; fulvestrant [PMID 31601247]; methyl methanesulfonate [PMID 23649840]; valproic acid [PMID 25979313, 29154799]; zearalenone [PMID 36828454].